Complex: Gamma tubulin ring complex
Organism: Homo sapiens
Complex Portal accession: CPX-26416
Also called: gamma-TuRC complex

Templates the formation of microtubules, determining the position and direction of microtubule growth from alpha/beta-tubulin dimers that join head-to-tail to form protofilaments.

Properties: The complex consists of an asymmetric cone-shaped structure.The gamma-tubulin molecules are held in a single-turn helical array by gamma-tubulin complex proteins (GCPs) with the gamma-tubulin molecules at the open end of the cone, providing binding sites for incoming alpha/beta-tubulin dimers. One half of the cone contains multiple gamma-tubulin, GCP2, and GCP3 repeats located at positions 1-8 of the complex; and the other contains GCP4, GCP5, GCP6, and a final GCP2-3 in an altered conformation (positions 9-14) The GCP4-5-4-6 complex at spokes 9-12 causes this side of the complex to splay outwards resulting in limited overlap between the spokes 1 and 14 enabling the complex to impart a 13-fold symmetry on the microtubules. A luminal bridge, which appears to act as a scaffold in the lumen of the complex, consists of the N terminus of GCP6 and GCP3, at least two copies of MZT1 and, one copy of globular actin. This luminal bridge appears to be rearranged during microtubule nucleation with multiple MZT1 binding sites appearing to exist. The binding of accessory molecules, such as CDK5RAP2 (Q96SN8) outside the cone appears to be required for the complex to become an efficient nucleator. Binding of these molecules appears to depend on regulatory modules formed by MZT2A/B and the N-terminal extensions of GCP2 subunits. MZT2A/B have been arbitrarily assigned into the model. ACTB may hold the complex in an inactive conformation and be lost when it becomes activated.

Gene Ontology: microtubule nucleation (GO:0007020); gamma-tubulin complex (GO:0000930)

Components:
TUBG1 (Tubulin gamma-1 chain, UniProt P23258), 14 copies
ACTB (Actin, cytoplasmic 1, UniProt P60709), 1 copy
MZT1 (Mitotic-spindle organizing protein 1, UniProt Q08AG7)
MZT2B (Mitotic-spindle organizing protein 2B, UniProt Q6NZ67)
MZT2A (Mitotic-spindle organizing protein 2A, UniProt Q6P582)
TUBGCP3 (Gamma-tubulin complex component 3, UniProt Q96CW5), 5 copies
TUBGCP6 (Gamma-tubulin complex component 6, UniProt Q96RT7), 1 copy
TUBGCP5 (Gamma-tubulin complex component 5, UniProt Q96RT8), 1 copy
TUBGCP2 (Gamma-tubulin complex component 2, UniProt Q9BSJ2), 5 copies
TUBGCP4 (Gamma-tubulin complex component 4, UniProt Q9UGJ1), 2 copies

Reactome: R-HSA-379277
PDB structures: 6V69, 6M33, 6X0U, 8VRD, 7QJ1, 8VRJ, 8VRK, 7QJ2, 8VA2, 8VT7, 7QJ3, 7QJ4, 7QJ5, 7QJ6, 7QJ7, 7QJ0, 7QJ8, 7QJ9, 7QJA, 7QJB, 7QJC, 7QJE, 7QJD
EMDB maps: EMD-14006, EMD-14007, EMD-43481, EMD-43085, EMD-43483, EMD-43519, EMD-43482, EMD-14005, EMD-14009, EMD-14012, EMD-14011, EMD-14014, EMD-14013, EMD-14016, EMD-14015, EMD-14017, EMD-14010, EMD-14008, EMD-14019, EMD-14018, EMD-21984
Evidence: biological system reconstruction evidence based on inference from background scientific knowledge used in manual assertion (ECO:0005547)
References: PMID 31862189, PMID 32610146, PMID 38609661, PMID 35078983, PMID 39321809, PMID 38956170, PMID 38609662